CELE_ZC513.5, Protein ZC513.5 (Caenorhabditis elegans)

Lipid-related gene in the LIPID MAPS Proteome Database (LMP008013). Gene ID 179185. UniProt Q23361.

Synonyms: CELE_ZC513.5
Alternate names: Protein ZC513.5
EC Number: 2.4.1.260
Catalytic Activity: Dolichyl beta-D-mannosyl phosphate + D-Man- alpha-(1->2)-D-Man-alpha-(1->2)-D-Man-alpha-(1->3)-(D-Man-alpha- (1->2)-D-Man-alpha-(1->3)-D-Man-alpha-(1->6))-D-Man-beta-(1->4)-D- GlcNAc-beta-(1->4)-D-GlcNAc-diphosphodolichol = D-Man-alpha- (1->2)-D-Man-alpha-(1->2)-D-Man-alpha-(1->3)-(D-Man-alpha-(1->2)- D-Man-alpha-(1->3)-(D-Man-alpha-(1->6))-D-Man-alpha-(1->6))-D-Man- beta-(1->4)-D-GlcNAc-beta-(1->4)-D-GlcNAc-diphosphodolichol + dolichyl phosphate.
Function: Adds the eighth mannose residue in an alpha-1,6 linkage onto the dolichol-PP-oligosaccharide precursor (dolichol-PP- Man(7)GlcNAc(2)) required for protein glycosylation. {ECO:0000250}.
Pathway: Protein modification; protein glycosylation.
Similarity: Belongs to the glycosyltransferase 22 family. {ECO:0000305}.
Subcellular Location: Endoplasmic reticulum membrane {ECO:0000250}; Multi-pass membrane protein {ECO:0000250}.
KEGG pathways: Metabolic pathways; N-Glycan biosynthesis
Reactome pathways: Biosynthesis of the N-glycan precursor (dolichol lipid-linked oligosaccharide, LLO) and transfer to a nascent protein
GO function: alpha-1,6-mannosyltransferase activity (ISS); dol-P-Man:Man(7)GlcNAc(2)-PP-Dol alpha-1,6-mannosyltransferase activity (IEA)
GO process: dolichol-linked oligosaccharide biosynthetic process (ISS); mannosylation (ISS); protein glycosylation (ISS)
GO component: endoplasmic reticulum (ISS); integral component of membrane (IEA)
Domains: GPI mannosyltransferase